Organism: Homo sapiens
Source: HPMR, subsubclass

Members (3):
1. NCR1, NCR2, NCR3

Category: Natural Cytotoxicity Triggering Receptors